Tnf-Tnfrsf1b complex
Organism: Mus musculus
Source: CORUM 5.0

Subunits:
Tnf
Tnfrsf1b